14-3-3 protein eta (YWHAH) (14-3-3 protein eta, YWHAH, UniProt Q04917)

Organism: Homo sapiens

Reactions it takes part in:
AKT1_phosphate-phosphate complex + Forkhead box protein O3 (FOXO3) => [Forkhead box protein O3 (FOXO3)-phosphate:14-3-3 protein eta (YWHAH):Forkhead box protein O4 (FOXO4):Forkhead box protein O1]
AKT1_phosphate-phosphate complex + Forkhead box protein O3 (FOXO3) => [FOXO1-FOXO3-FOXO4-phosphate complex:14-3-3 protein eta (YWHAH)]

Function:
Adapter protein implicated in the regulation of a large spectrum of both general and specialized signaling pathways. Binds to a large number of partners, usually by recognition of a phosphoserine or phosphothreonine motif. Binding generally results in the modulation of the activity of the binding partner. Negatively regulates the kinase activity of PDPK1.